MNXR204903: reaction in the MetaNetX namespace

Reaction: alpha-D-galactose [side 1] + H(+) [side 1] + 2 Na(+) [side 1] + ADP [side 1] + phosphate [side 1] = alpha-D-galactose [side 2] + 2 Na(+) [side 2] + ATP [side 1] + H2O [side 1]
Mass and charge balanced. Transport between compartments.

The same reaction in each source database:
- VMH GALSGLT1le: Water [cytosol] + ATP [cytosol] + 2 Sodium [extracellular] + D-Galactose [extracellular] => h [cytosol] + ADP [cytosol] + hydrogenphosphate [cytosol] + 2 Sodium [cytosol] + D-Galactose [cytosol]
